# SORBS3
Type: protein
Organism: Homo sapiens
Identifier: O60504
Protein name: Vinexin

Curated causal relations that act on it:
ABL1 (Tyrosine-protein kinase ABL1) up-regulates the activity of SORBS3 by phosphorylation.
  Evidence (PMID 16831423; Homo sapiens): Abl kinase interacts with and phosphorylates vinexin.

MAPK1 (Mitogen-activated protein kinase 1) acts, with unknown effect, on SORBS3 by phosphorylation at Ser530 (DGPQLPTsPRLTAAA).
  Evidence (PMID 15184391; Homo sapiens; The effect has been demonstrated using O60504-2): Vinexin was directly phosphorylated by erk2 upon stimulation with egf at the serine 189 of vinexin _.